Capg (MGI:MGI:1098259)
GO-CAM causal activity model. Organism: Mus musculus.

Annotated activities:
- Capg acts causally upstream of or within cellular response to type II interferon [direct assay: PMID 19144319]
- Capg acts causally upstream of or within cell projection assembly [direct assay: PMID 11514591]
Other statements:
- Capg (located in phagocytic vesicle) [direct assay: PMID 19144319]